Sphingosine 1-phosphate
KEGG compound C06124
Also called: Sphing-4-enine 1-phosphate; S1P

Properties:
- Formula: C18H38NO5P
- Exact mass: 379.2488
- Mol weight: 379.47

Reactions:
- Sphingosine + ATP <=> Sphingosine 1-phosphate + ADP (R01926, EC 2.7.1.91)
- Sphingosine 1-phosphate <=> Ethanolamine phosphate + Hexadecenal (R06516, EC 4.1.2.27, 4.1.2.-)
- Sphingosine 1-phosphate + H2O <=> Sphingosine + Orthophosphate (R06521, EC 3.1.3.4, 3.1.3.-)

Pathways:
- Sphingolipid metabolism (map00600)
- Metabolic pathways (map01100)
- Calcium signaling pathway (map04020)
- Sphingolipid signaling pathway (map04071)
- Phospholipase D signaling pathway (map04072)
- Neuroactive ligand-receptor interaction (map04080)
- Efferocytosis (map04148)
- Apelin signaling pathway (map04371)
- Fc gamma R-mediated phagocytosis (map04666)
- Tuberculosis (map05152)

Modules:
- Sphingosine degradation (M00100)

Networks:
- Efferocytosis (nt06535)

Classification:
- Lipids > SP  Sphingolipids > SP01 Sphingoid bases > SP0105 Sphingoid base 1-phosphates

Cross-references:
- CAS: 26993-30-6
- PubChem: 8381
- ChEBI: 37550
- LIPIDMAPS: LMSP01050001
- PDB-CCD: S1P[PDBj]
- J-GLOBAL: J627.163D
